EC 3.2.1.18: exo-alpha-sialidase (BRENDA) (part 8 of 21)
Reaction: colominic acid + H2O = sialic acid + lactose

Inhibitors (-) (continued):
- 4,5-diacetamido-2-fluorobenzoate (8% inhibition of isoform NEU4 at 1 mM); Homo sapiens [Magesh 2009]
- 4,5-diacetamido-2-fluorobenzoic acid (23% inhibition of isoform NEU3 at 1 mM; 37% inhibition of isoform NEU2 at 1 mM); Homo sapiens [Magesh 2009]
- 4,5-dihydroxy-9,10-dioxo-9,10-dihydroanthracene-2-carboxylic acid; Homo sapiens, Trypanosoma cruzi [Arioka 2010]
- 4-(acetylamino)-3,5-bis(guanidino)-2-ethoxybenzoic acid; influenza A virus [Zhang 2008]
- 4-(acetylamino)-3-(2,3-dihydroxypropyl)benzoic acid (1 mM, 17% inhibition); Trypanosoma cruzi [Neres 2007]
- 4-(acetylamino)-3-(2-aminoethyl)benzoic acid (1 mM, 25% inhibition); Trypanosoma cruzi [Neres 2007]
- 4-(acetylamino)-3-(2-hydroxyethyl)benzoic acid (1 mM, 16% inhibition); Trypanosoma cruzi [Neres 2007]
- 4-(acetylamino)-3-(hydroxymethyl)benzoic acid; Trypanosoma cruzi [Neres 2007]
- 4-(acetylamino)-3-[(diaminomethylene)amino]benzoic acid (1 mM, 41% inhibition); Trypanosoma cruzi [Neres 2007]
- 4-(acetylamino)-3-[(Z)-(hydroxyimino)methyl]benzoic acid (1 mM, 24% inhibition); Trypanosoma cruzi [Neres 2007]
- 4-(acetylamino)-5-(guanidino)-2-(cyclopentyloxy)benzoic acid; influenza A virus [Zhang 2008]
- 4-(acetylamino)-5-(guanidino)-2-butoxybenzoic acid; influenza A virus [Zhang 2008]
- 4-(acetylamino)-5-(guanidino)-2-isopropoxybenzoic acid; influenza A virus [Zhang 2008]
- 4-(benzylamino)-3-[(diaminomethylene)amino]benzoic acid (1 mM, 9% inhibition); Trypanosoma cruzi [Neres 2007]
- 4-(benzylthio)-3-[(diaminomethylene)amino]benzoic acid (1 mM, 43% inhibition); Trypanosoma cruzi [Neres 2007]
- 4-[1-(beta-D-galactopyranosyl)-1H-1,2,3-triazol-4-yl]-aniline (19% inhibition at 1 mM); Trypanosoma cruzi [Carvalho 2010]
- 4-[1-(beta-D-galactopyranosyl)-1H-1,2,3-triazol-4-yl]-butan-1-ol (26% inhibition at 1 mM); Trypanosoma cruzi [Carvalho 2010]
- 4-[1-(beta-D-galactopyranosyl)-1H-1,2,3-triazol-4-yl]-butanoic acid (10% inhibition at 1 mM); Trypanosoma cruzi [Carvalho 2010]
- 4-[1-(beta-D-galactopyranosyl)-1H-1,2,3-triazol-4-yl]-trifluoromethylbenzene (9% inhibition at 1 mM); Trypanosoma cruzi [Carvalho 2010]
- 4-[1-(methyl 6-deoxy-beta-D-galactopyranos-6-yl)-1H-1,2,3-triazol-4-yl]-aniline (34% inhibition at 1 mM); Trypanosoma cruzi [Carvalho 2010]
- 4-[1-(methyl 6-deoxy-beta-D-galactopyranos-6-yl)-1H-1,2,3-triazol-4-yl]-bromobenzene (3% inhibition at 1 mM); Trypanosoma cruzi [Carvalho 2010]
- 4-[1-(methyl 6-deoxy-beta-D-galactopyranos-6-yl)-1H-1,2,3-triazol-4-yl]-butan-1-ol (27% inhibition at 1 mM); Trypanosoma cruzi [Carvalho 2010]
- 4-[1-(methyl 6-deoxy-beta-D-galactopyranos-6-yl)-1H-1,2,3-triazol-4-yl]-trifluoromethylbenzene (10% inhibition at 1 mM); Trypanosoma cruzi [Carvalho 2010]
- 4-acetamido-5-(2-ethylbutanamido)-2-fluorobenzoic acid (23% inhibition of isoform NEU2 at 1 mM; less than 5% inhibition of isoform NEU4 at 1 mM); Homo sapiens [Magesh 2009]
- 4-acetamido-5-(2-methylbutanamido)-2-fluorobenzoic acid (7% inhibition of isoform NEU2 at 1 mM); Homo sapiens [Magesh 2009]
- 4-acetamido-5-(2-naphthamido)-2-fluorobenzoic acid (10% inhibition of isoform NEU4 at 1 mM; 33% inhibition of isoform NEU2 at 1 mM; 8% inhibition of isoform NEU3 at 1 mM); Homo sapiens [Magesh 2009]
- 4-acetamido-5-(biphenyl-4-ylcarboxamido)-2-fluorobenzoic acid (10% inhibition of isoform NEU4 at 1 mM; 60% inhibition of isoform NEU2 at 1 mM; 8% inhibition of isoform NEU3 at 1 mM); Homo sapiens [Magesh 2009]
- 4-acetamido-5-benzamido-2-fluorobenzoic acid (17% inhibition of isoform NEU2 at 1 mM); Homo sapiens [Magesh 2009]
- 4-acetamido-5-cyclohexanecarboxamido-2-fluorobenzoic acid (17% inhibition of isoform NEU2 at 1 mM; 6% inhibition of isoform NEU4 at 1 mM); Homo sapiens [Magesh 2009]
- 4-acetamido-5-cyclopropanecarboxamido-2-fluorobenzoic acid (20% inhibition of isoform NEU2 at 1 mM; less than 5% inhibition of isoform NEU4 at 1 mM); Homo sapiens [Magesh 2009]
- 4-acetamido-5-isobutyramido-2-fluorobenzoic acid (11% inhibition of isoform NEU4 at 1 mM; 15% inhibition of isoform NEU2 at 1 mM); Homo sapiens [Magesh 2009]
- 4-acetamido-5-pentanamido-2-fluorobenzoic acid (13% inhibition of isoform NEU3 at 1 mM; 25% inhibition of isoform NEU2 at 1 mM; less than 5% inhibition of isoform NEU4 at 1 mM); Homo sapiens [Magesh 2009]
- 4-acetamido-5-pivalamido-2-fluorobenzoic acid (less than 5% inhibition of isoform NEU4 at 1 mM); Homo sapiens [Magesh 2009]
- 4-aminophenyl thioglucoside derivatives of sialic acid; Patiria pectinifera [Iriyama 2000]
- 4-azido-5-isobutyrylamino-2,3-didehydro-2,3,4,5-tetradeoxy-d-glycero-d-galacto-2-nonulopyranosic acid (i.e. BCX 2798. Effectively inhibits the activities of the hemagglutinin-neuraminidase of human parainfluenza viruses in vitro and protects mice from lethal infection with a recombinant Sendai virus whose hemagglutinin-neuraminidase was replaced with that of human parainfluenza virus-1); Human respirovirus 3 [Alymova 2008]
- 4-hydroxymercuribenzoate; Bos taurus [Hata 1998]
- 4-hydroxymercuribenzoate (cytosolic and intralysosomal sialidase, not membrane-associated sialidases I and II); Rattus norvegicus [Miyagi 1993]
- 4-methylumbelliferyl-alpha-D-N-acetylneuraminic acid (substrate inhibition); Avian orthoavulavirus 1 [Ferreira 2004]
- 4-nitrophenyl oxamic acid; Entamoeba histolytica [Nok 2003a]
- 5,6,7-trihydroxy-2-(4-hydroxyphenyl)-4H-chromen-4-one; Homo sapiens, Trypanosoma cruzi [Arioka 2010]
- 5,6,7-trihydroxy-2-phenyl-4H-chromen-4-one; Homo sapiens, Trypanosoma cruzi [Arioka 2010]
- 5,7,4'-trihydroxy-8-methoxyflavone; influenza A virus [Mercader 2010]
- 5,7-dihydroxy-2-(2-hydroxyphenyl)-4H-chromen-4-one; Homo sapiens, Trypanosoma cruzi [Arioka 2010]
- 5,7-dihydroxy-2-(4-hydroxyphenyl)-4H-chromen-4-one; Homo sapiens, Trypanosoma cruzi [Arioka 2010]
- 5,7-dihydroxy-2-(4-methoxyphenyl)-4H-chromen-4-one; Homo sapiens, Trypanosoma cruzi [Arioka 2010]
- 5,7-dihydroxy-2-phenyl-4H-chromen-4-one; Homo sapiens, Trypanosoma cruzi [Arioka 2010]
- 5,7-dihydroxy-3-(4-hydroxyphenyl)-4H-chromen-4-one; Homo sapiens, Trypanosoma cruzi [Arioka 2010]
- 5-(acetylamino)-2,6-anhydro-3,5,9-trideoxy-9-(pentanoylamino)-L-glycero-L-altro-non-2-enonic acid; Homo sapiens [Magesh 2008]
- 5-(acetylamino)-2,6-anhydro-3,5,9-trideoxy-9-[(3-methylbutanoyl)amino]-L-glycero-L-altro-non-2-enonic acid; Homo sapiens [Magesh 2008]
- 5-(acetylamino)-2,6-anhydro-9-[(cyclopentylcarbonyl)amino]-3,5,9-trideoxy-L-glycero-L-altro-non-2-enonic acid; Homo sapiens [Magesh 2008]
- 5-(acetylamino)-4-aminopyridine-2-carboxylic acid (1 mM, 14% inhibition); Trypanosoma cruzi [Neres 2007]
- 5-(acetylamino)-6-aminopyridine-2-carboxylic acid; Trypanosoma cruzi [Neres 2007]
- 5-(acetylamino)pyridine-2-carboxylic acid (1 mM, 22% inhibition); Trypanosoma cruzi [Neres 2007]
- 5-(ethanethioylamino)pyridine-2-carboxylic acid; Trypanosoma cruzi [Neres 2007]
- 5-[(methylsulfonyl)amino]pyridine-2-carboxylic acid (1 mM, 25% inhibition); Trypanosoma cruzi [Neres 2007]
- 5-acetamido-2,6-anhydro-3,5-dideoxy-9-O-methyl-D-glycero-D-galacto-non-2-enonic acid; Clostridium perfringens, Homo sapiens, Salmonella enterica subsp. enterica serovar Typhimurium, Streptococcus pneumoniae, Vibrio cholerae [Khedri 2012]
- 5-acetamido-2,6-anhydro-3,5-dideoxy-D-glycero-D-galactonon-2-enonic acid; Homo sapiens [Li 2011a]
- 5-acetamido-2,6-anhydro-9-azido-3,5,9-trideoxy-D-glycero-D-galacto-non-2-enonic acid; Clostridium perfringens, Homo sapiens, Salmonella enterica subsp. enterica serovar Typhimurium, Streptococcus pneumoniae, Vibrio cholerae [Khedri 2012]
- 5-acetamido-2-(4-N-5-dimethylaminonaphthalene-1-sulfonyl-2-difluoromethylphenyl)3,5-dideoxy-D-glycero-alpha-D-galacto-2-nonulopyranosonic acid (irreversible and competitive); Vibrio cholerae serotype O1 [Hinou 2005]
- 5-acetamido-9-aminopropyl-2,6-anhydro-3,5,9-trideoxy-D-glycero-D-galacto-non-2-enonic acid; Clostridium perfringens, Homo sapiens, Salmonella enterica subsp. enterica serovar Typhimurium, Streptococcus pneumoniae, Vibrio cholerae [Khedri 2012]
- 5-hydroxy-2-(4-hydroxyphenyl)-4H-chromen-4-one; Homo sapiens, Trypanosoma cruzi [Arioka 2010]
- 5-hydroxy-2-(4-hydroxyphenyl)-7-methoxy-4H-chromen-4-one; Homo sapiens, Trypanosoma cruzi [Arioka 2010]
- 5-methyl-4-methylidene-2-phenyl-4H-chromene; Homo sapiens, Trypanosoma cruzi [Arioka 2010]
- 6,6-dimethyl-1-(3-[(3-nitrobenzyl)oxy]phenyl)-1,3,5-triazinane-2,4-diimine (identified by ensemble-based virtual screening); unidentified influenza virus [Cheng 2008]
- 6-chloro-9,10-dihydro-4,5,7-trihydroxy-9,10-dioxo-2-anthracenecarboxylic acid; Homo sapiens [Arioka 2010]
- 6-chloro-9,10-dihydro-4,5,7-trihydroxy-9,10-dioxo-2-anthracenecarboxylic acid (strong inhibitor); Trypanosoma cruzi [Arioka 2010]
- 7,4'-di-O-galloyltricetinflavan; influenza A virus [Mercader 2010]
- 7-hydroxy-2-(4-hydroxyphenyl)-4H-chromen-4-one; Homo sapiens, Trypanosoma cruzi [Arioka 2010]
- 7-O-galloyltricetinflavan; influenza A virus [Mercader 2010]
- 9,10-dioxo-9,10-dihydroanthracene-2-carboxylic acid; Homo sapiens, Trypanosoma cruzi [Arioka 2010]
- [1-(beta-D-galactopyranosyl)-1H-1,2,3-triazol-4-yl]-benzene (15% inhibition at 1 mM); Trypanosoma cruzi [Carvalho 2010]
- [1-(beta-D-galactopyranosyl)-1H-1,2,3-triazol-4-yl]-methanolO-(R/S)-epoxypropyl ether (27% inhibition at 1 mM); Trypanosoma cruzi [Carvalho 2010]
- [1-(beta-D-galactopyranosyl)-1H-1,2,3-triazol-4-yl]-phenylmethane (37% inhibition at 1 mM); Trypanosoma cruzi [Carvalho 2010]
- [1-(methyl 6-deoxy-beta-D-galactopyranos-6-yl)-1H-1,2,3-triazol-4-yl]-2-phenylethane (14% inhibition at 1 mM); Trypanosoma cruzi [Carvalho 2010]
- [1-(methyl 6-deoxy-beta-D-galactopyranos-6-yl)-1H-1,2,3-triazol-4-yl]-benzene (14% inhibition at 1 mM); Trypanosoma cruzi [Carvalho 2010]
- [1-(methyl 6-deoxy-beta-D-galactopyranos-6-yl)-1H-1,2,3-triazol-4-yl]-methanol (28% inhibition at 1 mM); Trypanosoma cruzi [Carvalho 2010]
- [1-(methyl 6-deoxy-beta-D-galactopyranos-6-yl)-1H-1,2,3-triazol-4-yl]-methanol O-(R/S)-epoxypropyl ether (25% inhibition at 1 mM); Trypanosoma cruzi [Carvalho 2010]
- [1-(methyl 6-deoxy-beta-D-galactopyranos-6-yl)-1H-1,2,3-triazol-4-yl]-N-phthalimidylmethane (11% inhibition at 1 mM); Trypanosoma cruzi [Carvalho 2010]
- [1-(methyl 6-deoxy-beta-D-galactopyranos-yl)-1H-1,2,3-triazol-4-yl]-phenylmethane (29% inhibition at 1 mM); Trypanosoma cruzi [Carvalho 2010]
- A-315675; unidentified influenza virus, Influenza A virus (A/Brisbane/59/2007(H1N1)) [Abed 2008, Baz 2010]
- Ag+; Bacteroides fragilis [Guo 2018]
- AG7088; unidentified influenza virus [Gong 2009]
- alpha-D-N-acetylneuraminic acid; Rattus norvegicus, Arthrobacter sp., Avian orthoavulavirus 1 [Baricos 1986, Wang 1978, Sastre 1991, Miyagi 1993]
- apigenin; influenza A virus, influenza B virus [Liu 2008, Mercader 2010]
- asteropine A (a conotoxin-like peptide from the marine sponge Asteropus simplex, competitive inhibition); Clostridium perfringens, Salmonella enterica subsp. enterica serovar Typhimurium, Vibrio cholerae serotype O1 [Takada 2006]
- Berberine (reversible non-competitive inhibition); Clostridium perfringens [Kim 2014]
- Ca2+; Oryctolagus cuniculus, Bos taurus, Homo sapiens, Bacteroides fragilis [Srivastava 1977, Preti 1974, Li 2011a, Guo 2018]
- Ca2+ (90% residual activity at 10 mM); Clostridium perfringens [Li 2014]
- Ca2+ (above 1 mM); Homo sapiens [Tringali 2004]
- calopocarpin (noncompetitive inhibition); Clostridium perfringens, Vibrio cholerae serotype O1 [Nguyen 2010]
- Cd2+; Homo sapiens [Ha 2005]
- chondroitin sulfate A; Patiria pectinifera [Iriyama 2000]
- chrysin; influenza A virus [Mercader 2010]
- CID2601775 (the IUPAC name is 2-[(4-amino-5-cyclopropyl-1,2,4-triazol-3-yl)sulfanyl]-N-(cyclopentylcarbamoyl)acetamide); influenza A virus [DUrsi 2009]
- CID9796290 (the IUPAC name is 6-[2-[[2-[(2S)-2-cyanopyrrolidin-1-yl]-2-oxoethyl]amino]ethylamino]pyridine-3-carbonitrile); influenza A virus [DUrsi 2009]
- Cl- (recombinant mutant: increase in concentration from 5 to 150 mM results in a decrease in activity of 50%, native enzyme: increase in concentration from 10 to 150 mM results in a decrease in activity of 20%); Human respirovirus 1 [Wang 2001]
- CN-; unidentified influenza virus [Rafelson Jr 1966]
- Co2+; Oryctolagus cuniculus, Bos taurus, Homo sapiens, Bacteroides fragilis [Srivastava 1977, Preti 1974, Li 2011a, Guo 2018]
- Co2+ (isoforms Am0705 and Am2085 show complete inhibition at 2 mM Co2+, whereas isoforms Am0707 and Am1757 can maintain more than 60% of their enzymatic activities); Akkermansia muciniphila [Huang 2015]
- coptisine; Clostridium perfringens [Kim 2014]
- cristacarpin (noncompetitive inhibition); Clostridium perfringens, Vibrio cholerae serotype O1 [Nguyen 2010]
- Cu2+; Asterias rubens, Homo sapiens, unidentified influenza virus, Oryctolagus cuniculus, Clostridium perfringens, Bos taurus, Clostridium tertium, Clostridium chauvoei, Entamoeba histolytica, Trypanosoma evansi, Bacteroides fragilis [Schauer 1989, Lieser 1989, Arora 1986, Michalski 1986, Srivastava 1977, Nees 1975, Preti 1974, Tallman J.F.; Brady 1973, Waters 1994, Grobe 1998, Heuermann 1991, Nok 2003a, Nok 2003b, Ha 2005, Guo 2018]
- Cu2+ (2.9% residual activity at 5 mM); Bacteroides thetaiotaomicron [Park 2013]
- Cu2+ (30% residual activity at 5 mM); Bifidobacterium bifidum [Ashida 2018]
- Cu2+ (95% inhibition at 10 mM); Homo sapiens [Li 2011a]
- Cu2+ (about 40% residual activity at 1 mM); Streptococcus pneumoniae [Parker 2009]
- Cu2+ (above 0.01 mM); Homo sapiens [Tringali 2004]
- Cu2+ (complete inhibition at 2 mM); Akkermansia muciniphila [Huang 2015]
- Cu2+ (cytosolic and intralysosomal sialidase, not membrane-associated sialidases I and II); Rattus norvegicus [Miyagi 1993]
- cudratricusxanthone (competitive); Clostridium perfringens [Ryu 2009]
- cudraxanthone L (competitive); Clostridium perfringens [Ryu 2009]
- cudraxanthone M (competitive); Clostridium perfringens [Ryu 2009]
- curcumin; Clostridium perfringens [Kim 2014]
- D-glucosamine 6-sulfate (slight inhibition at 10 mM); Patiria pectinifera [Iriyama 2000]
- D-glucose 6-sulfate (slight inhibition at 10 mM); Patiria pectinifera [Iriyama 2000]
- daidzein; influenza A virus [Mercader 2010]
- dehydrocorybulbine; Clostridium perfringens [Kim 2014]
- demethylmedicarpin (noncompetitive inhibition); Clostridium perfringens, Vibrio cholerae serotype O1 [Nguyen 2010]
- Dextran sulfate; Patiria pectinifera [Iriyama 2000]
- diethyldicarbonate; Clostridium chauvoei [Useh 2006]
- dihydroisoquinoline derivative; Homo sapiens [Tallman J.F.; Brady 1973]
- dinatin; influenza A virus, influenza B virus [Liu 2008]
- dithiothreitol; Homo sapiens, Oryctolagus cuniculus [Michalski 1986, Chen 1994]
- EDTA; Homo sapiens, Bacteroides fragilis, Corynebacterium ulcerans, Bifidobacterium longum subsp. infantis, unidentified influenza virus, Clostridium chauvoei, Corynebacterium diphtheriae, Vibrio cholerae serotype O1, influenza A virus [Schauer 1984b, Berg 1983, Vertiev 1981, von Nicolai 1981, Rafelson Jr 1966, Abrashev 2000, Johansson 2003, Guo 2018]
- EDTA (20% inhibition at 1 mM, 54% at 10 mM); Homo sapiens [Li 2011a]
- EDTA (complete inhibition of isoforms Am0705, Am1757 and Am2085 at 2 mM. Isoform Am0707 retains 57.9% of its enzymatic activity after the addition of 2 mM EDTA); Akkermansia muciniphila [Huang 2015]
- erystagallin A (noncompetitive inhibition); Clostridium perfringens, Vibrio cholerae serotype O1 [Nguyen 2010]
- erysubin D (competitive inhibitor); Clostridium perfringens, Vibrio cholerae serotype O1 [Nguyen 2010]
- erysubin E (noncompetitive inhibition); Clostridium perfringens, Vibrio cholerae serotype O1 [Nguyen 2010]
- erythribyssin D (i.e. 3-hydroxy-[2',2'-(3'-hydroxy)-dimethylpyrano]-(5',6':10,9)-(6aR,11aR)pterocarpan); Clostridium perfringens, Vibrio cholerae serotype O1 [Nguyen 2010]
- erythribyssin L (i.e. 9-hydroxy-10-prenyl-[2',2'-(3'-hydroxy)-dimethylpyrano]-(5',6':2,3)-(6aR,11aR)pterocarpan); Clostridium perfringens, Vibrio cholerae serotype O1 [Nguyen 2010]
- erythribyssin M (3-hydroxy-[2',2'-(3'-hydroxy)-dimethylpyrano]-(5',6':10,9)-(6aS,11aS)pterocarpan); Clostridium perfringens, Vibrio cholerae serotype O1 [Nguyen 2010]
- erythribyssin O (noncompetitive inhibition); Clostridium perfringens, Vibrio cholerae serotype O1 [Nguyen 2010]
- eryvarin D (noncompetitive inhibition); Clostridium perfringens, Vibrio cholerae serotype O1 [Nguyen 2010]
- Fe2+; unidentified influenza virus, Rhinella arenarum, Oryctolagus cuniculus, Entamoeba histolytica, Bacteroides fragilis [Rafelson Jr 1966, De Martinez 1973, Chen 1994, Nok 2003a, Guo 2018]
- Fe2+ (2 mM Fe2+ fully inactivates isoform Am2085); Akkermansia muciniphila [Huang 2015]
- Fe2+ (33.7% residual activity at 5 mM); Bacteroides thetaiotaomicron [Park 2013]
- Fe2+ (about 10% residual activity at 1 mM); Streptococcus pneumoniae [Parker 2009]
- Fe3+; Mannheimia haemolytica, Homo sapiens, unidentified influenza virus, Oryctolagus cuniculus, Bacteroides fragilis [Tabatabai 1981, Tallman J.F.; Brady 1973, Rafelson Jr 1966, Chen 1994, Guo 2018]
- Fe3+ (2 mM Fe3+ decreases the activity of isoforms Am1757 and Am0707 to 54.5% and 68.2%, respectively); Akkermansia muciniphila [Huang 2015]
- Fe3+ (56% residual activity at 10 mM); Clostridium perfringens [Li 2014]
- Galp(beta1,2)[Galp(beta1,3)]Gal; Trypanosoma cruzi [Agusti 2007]
- Galp(beta1,2)[Galp(beta1,3)]GalOBn; Trypanosoma cruzi [Agusti 2007]
- Galp(beta1,2)[Galp(beta1,3)]Galol; Trypanosoma cruzi [Agusti 2007]
- Galp(beta1,2)[Galp(beta1,3)]Galp(beta1,6)[Galf(beta1,4)]GlcNAc; Trypanosoma cruzi [Agusti 2007]
- Galp(beta1,2)[Galp(beta1,3)]Galp(beta1,6)[Galf(beta1,4)]GlcNAcOBn; Trypanosoma cruzi [Agusti 2007]
- Galp(beta1,2)[Galp(beta1,3)]Galp(beta1,6)[Galf(beta1,4)]GlcNAcol; Trypanosoma cruzi [Agusti 2007]
- Galp(beta1,2)Galf(beta1,4)GlcNAc; Trypanosoma cruzi [Agusti 2007]
- Galp(beta1,2)Galf(beta1,4)GlcNAcOBn; Trypanosoma cruzi [Agusti 2007]
- Galp(beta1,2)Galf(beta1,4)GlcNAcol; Trypanosoma cruzi [Agusti 2007]
- Galp(beta1,3)Galp(beta1,6)[Galf(beta1,4)]GlcNAc; Trypanosoma cruzi [Agusti 2007]
- Galp(beta1,3)Galp(beta1,6)[Galf(beta1,4)]GlcNAcOBn; Trypanosoma cruzi [Agusti 2007]
- Galp(beta1,3)Galp(beta1,6)[Galf(beta1,4)]GlcNAcol; Trypanosoma cruzi [Agusti 2007]
- Galp(beta1,6)[Galf(beta1,4)]GlcNAc; Trypanosoma cruzi [Agusti 2007]
- Galp(beta1,6)[Galf(beta1,4)]GlcNAcol; Trypanosoma cruzi [Agusti 2007]
- Galp(beta1,6)GlcNAc; Trypanosoma cruzi [Agusti 2007]
- Galp(beta1,6)GlcNAcOBn; Trypanosoma cruzi [Agusti 2007]
- Galp(beta1,6)GlcNAcol; Trypanosoma cruzi [Agusti 2007]
- genistein; influenza A virus [Mercader 2010]
- ginkgetin; influenza A virus [Mercader 2010]
- glaucine; Clostridium perfringens [Kim 2014]
- glyasperin C (20% inhibition at 0.2 mM); unidentified influenza virus [Ryu 2010]
- glyasperin D (20% inhibition at 0.2 mM); unidentified influenza virus [Ryu 2010]
- glycyrin (10% inhibition at 0.2 mM); unidentified influenza virus [Ryu 2010]
- glycyrol (strong inhibitory activity, noncompetitive inhibition); unidentified influenza virus [Ryu 2010]
- heparin; Patiria pectinifera [Iriyama 2000]
- HEPES; Triatoma infestans [Amino 1998]
- Hg2+; Actinomyces viscosus, Asterias rubens, Homo sapiens, Mannheimia haemolytica, Bos taurus, unidentified influenza virus, Trypanosoma brucei, Clostridium chauvoei, Clostridium perfringens, Micromonospora viridifaciens, Paeniclostridium sordellii, Bacteroides fragilis [Teufel 1989, Schauer 1989, Michalski 1986, Tabatabai 1981, Preti 1974, Rafelson Jr 1966, Engstler 1992, Heuermann 1991, Abrashev 2000, Guo 2018]
- Hg2+ (high concentrations, 50% inhibition at 5.2 mM); Clostridium tertium [Grobe 1998]
- hinokiflavone; influenza A virus [Mercader 2010]
- hinokiflavone-sialic acid; influenza A virus [Mercader 2010]
- hispidulin; influenza A virus [Mercader 2010]
- I2 (strain L); Paenarthrobacter ureafaciens [Abrashev 2000]
- iodoacetamide; Sus scrofa [Kobayashi 2000]
- isoglycyrol (noncompetitive inhibition); unidentified influenza virus [Ryu 2010]
- isoliquiritigenin (strong inhibitory activity, noncompetitive inhibition); unidentified influenza virus [Ryu 2010]
- isoliquiritin (noncompetitive inhibition); unidentified influenza virus [Ryu 2010]
- isoliquiritin apioside (noncompetitive inhibition); unidentified influenza virus [Ryu 2010]
- isoneorautenol (noncompetitive inhibition); Clostridium perfringens, Vibrio cholerae serotype O1 [Nguyen 2010]
- Jatrorrhizine; Clostridium perfringens [Kim 2014]
- K+; Bacteroides fragilis [Guo 2018]
- K+ (above 1 mM); Homo sapiens [Tringali 2004]
- kaempferol; influenza A virus [Mercader 2010]
- kaempferol 3-O-beta-xylopyranosyl-(1->2)-beta-D-glucopyranoside; influenza A virus [Mercader 2010]
- kumatakenin (noncompetitive inhibition); unidentified influenza virus [Ryu 2010]
- L-Cysteine hydrochloride; influenza A virus [Liu 2011]
- laninamivir; influenza B virus, unidentified influenza virus, influenza A virus H1N1 [Fujisaki 2013, Tu 2018, Lloren 2019]
- Li+ (9% inhibition at 10 mM); Homo sapiens [Li 2011a]
- licocoumarone (noncompetitive inhibition); unidentified influenza virus [Ryu 2010]
- licoflavonol (noncompetitive inhibition); unidentified influenza virus [Ryu 2010]
- licopyranocoumarin (10% inhibition at 0.2 mM); unidentified influenza virus [Ryu 2010]
- licorisoflavan A (30% inhibition at 0.2 mM); unidentified influenza virus [Ryu 2010]
- liquiritigenin (noncompetitive inhibition); unidentified influenza virus [Ryu 2010]
- liquiritin (noncompetitive inhibition); unidentified influenza virus [Ryu 2010]
- liquiritin apioside (noncompetitive inhibition); unidentified influenza virus [Ryu 2010]
- lung surfactant protein A (lung surfactant protein D has greater neuraminidase inhibitory activity than mannose-binding lectin, which in turn has greater activity than lung surfactant protein A); influenza A virus [Tecle 2007]

References:
[Teufel 1989] Teufel, M.; Roggentin, P.; Schauer, R. Properties of sialidase isolated from Actinomyces viscosus DSM 43798 (1989), Biol. Chem. Hoppe-Seyler, 370, 435-443.
[Schauer 1989] Schauer, R.; Wember, M. Isolation and characterization of a sialidase from the starfish Asterias rubens (1989), Biol. Chem. Hoppe-Seyler, 370, 183-190.
[Lieser 1989] Lieser, M.; Harms, E.; Kern, H.; Bach, G.; Cantz, M. Ganglioside GM3 sialidase activity in fibroblasts of normal individuals and of patients with sialidosis and mucolipidosis IV (1989), Biochem. J., 260, 69-74.
[Arora 1986] Arora, D.J.S.; Gabriel, L.F. Characterization of influenza virus neuraminidase with haemagglutinin activity and its comparison with that of viral neuraminidase (1986), Biochim. Biophys. Acta, 884, 73-83.
[Baricos 1986] Baricos, W.H.; Cortez-Schwartz, S.; Shah, S.V. Renal neuraminidase: characterization in normal rat kidney and measurement in experimentally induced nephrotic syndrome (1986), Biochem. J., 239, 705-710.
[Michalski 1986] Michalski, J.C.; Corfield, A.P.; Schauer, R. Properties of human liver lysosomal sialidase (1986), Biol. Chem. Hoppe-Seyler, 367, 715-722.
[Schauer 1984b] Schauer, R.; Wember, M.; Tschetsche, H. Isolation and characterization of an oligosaccharide- and glycoprotein-specific sialidase from human leucocytes (1984), Hoppe-Seyler's Z. Physiol. Chem., 365, 419-426.
[Berg 1983] Berg, J.O.; Lindqvist, L.; Andersson, G.; Nord, C.E. Neuraminidase in Bacteroides fragilis (1983), Appl. Environ. Microbiol., 46, 75-80.
[Vertiev 1981] Vertiev, Y.V.; Ezepchuk Y.V. Purification and characterization of some enzymatic properties of neuraminidase from Corynebacterium ulcerans (1981), Hoppe-Seyler's Z. Physiol. Chem., 362, 1339-1344.
[Tabatabai 1981] Tabatabai, L.B.; Frank, G.H. Neuraminidase from Pasteurella haemolytica (1981), Curr. Microbiol., 5, 203-206.
[von Nicolai 1981] von Nicolai, H.; Esser, P.; Lauer, E. Partial purification of neuraminidase from Bifidobacterim lactentis (1981), Hoppe-Seyler's Z. Physiol. Chem., 362, 153-162.
[Wang 1978] Wang, P.; Tanenbaum, S.W.; Flashner, M. Purification and properties of Arthrobacter neurminidase (1978), Biochim. Biophys. Acta, 523, 170-180.
[Srivastava 1977] Srivastava, P.N.; Abou-Issa, H. Purification and properties of rabbit spermatozoal acrosomal neuraminidase (1977), Biochem. J., 161, 193-200.
[Nees 1975] Nees, S.; Veh, R.W.; Schauer, R.; Ehrlich, K. Purification and characterization of neuraminidase from Clostridium perfringens (1975), Hoppe-Seyler's Z. Physiol. Chem., 356, 1027-1042.
[Preti 1974] Preti, A.; Lombardo, A.; Cestaro, B.; Zambotti, S.; Tettamanti, G. Studies on brain membrane-bound neuraminidase (1974), Biochim. Biophys. Acta, 350, 406-414.
[Tallman J.F.; Brady 1973] Tallman J.F.; Brady, R.O. The purification and properties of a mammalian neuraminidase (sialidase) (1973), Biochim. Biophys. Acta, 293, 434-443.
[Rafelson Jr 1966] Rafelson Jr, M.E.; Gold, S.; Priede, I. Neuraminidase (sialidase) from influenza virus (1966), Methods Enzymol., 8, 677-680.
[De Martinez 1973] De Martinez, N.R.; Olavarria, J.M. Metabolism of sialic acids in toad oviduct (1973), Biochim. Biophys. Acta, 320, 301-310.
[Waters 1994] Waters, P.J.; Corfield, A.P.; Eisenthal, R.; Pennok, C.A. Freeze-stable sialidase activity in human leucocytes: substrate specificity, inhibitor susceptibility, detergent requirements and subcellular localization (1994), Biochem. J., 301, 777-784.
[Chen 1994] Chen, X.G.; Nagai, T.; Yamada, H. Sialidase in rabbit blood (1994), Eur. J. Biochem., 221, 655-664.
[Amino 1998] Amino, R.; Porto, R.M.; Chammas, R.; Egami, M.I.; Schenkman, S. Identification and characterization of a sialidase released by the salivary gland of the hematophagous insect Triatoma infestans (1998), J. Biol. Chem., 273, 24575-24582.
[Engstler 1992] Engstler, M.; Reuter, G.; Schauer, R. Purification and characterization of a novel sialidase found in procyclic culture forms of Trypanosoma brucei (1992), Mol. Biochem. Parasitol., 54, 21-30.
[Sastre 1991] Sastre, A.G.; Cobaleda, C.; Cabezas, J.A.; Villar, E. On the inhibition mechanism of the sialidase activity from newcastle disease virus (1991), Biol. Chem. Hoppe-Seyler, 372, 923-927.
[Grobe 1998] Grobe, K.; Sartori, B.; Traving, C.; Schauer, R.; Roggentin, P. Enzymatic and molecular properties of the Clostridium tertium sialidase (1998), J. Biochem., 124, 1101-1110.
[Hata 1998] Hata, K.; Wada, T.; Hasegawa, A.; Kiso, M.; Miyagi, T. Purification and characterization of a membrane-associated ganglioside sialidase from bovine brain (1998), J. Biochem., 123, 899-905.
[Kobayashi 2000] Kobayashi, T.; Ito, M.; Ikeda, K.; Tannaka, K.; Saito, M. Purification and characterization of a membrane-bound sialidase from pig liver (2000), J. Biochem., 127, 569-575.
[Miyagi 1993] Miyagi, T.; Hata, K.; Hasegawa, A.; Aoyagi, T. Differential effect of various inhibitors on four types of rat sialidase (1993), Glycoconj. J., 10, 45-49.
[Heuermann 1991] Heuermann, D.; Roggentin, P.; Kleineidam, R.G.; Schauer, R. Purification and characterization of a sialidase from Clostridium chauvoei NC08596 (1991), Glycoconj. J., 8, 95-101.
[Iriyama 2000] Iriyama, N.; Takeuchi, N.; Shiraishi, T.; Izumi, K.; Sawada, M.T.; Takahashi, N.; Furuhata, K.; Ogura, H.; Uda, Y. Enzymatic properties of sialidase from the ovary of the starfish, Asterina pectinifera (2000), Comp. Biochem. Physiol. B, 126, 561-569.
[Abrashev 2000] Abrashev, I.; Dulguerova, G. Neuraminidases (sialidases) from bacterial origin (2000), Exp. Pathol. Parasitol., 4, 35-40.
[Johansson 2003] Johansson, B.E.; Brett, I.C. Variation in the divalent cation requirements of influenza A virus N2 neuraminidases (2003), J. Biochem., 134, 345-352.
[Ferreira 2004] Ferreira, L.; Munoz-Barroso, I.; Marcos, F.; Shnyrov, V.L.; Villar, E. Sialidase, receptor-binding and fusion-promotion activities of Newcastle disease virus haemagglutinin-neuraminidase glycoprotein: a mutational and kinetic study (2004), J. Gen. Virol., 85, 1981-1988.
[Wang 2001] Wang, Z.M.; Tong, L.L.; Grant, D.; Cihlar, T. Expression and characterization of soluble human parainfluenza virus type 1 hemagglutinin-neuraminidase glycoprotein (2001), J. Virol. Methods, 98, 53-61.
[Nok 2003a] Nok, A.J.; Rivera, W. Characterization of sialidase from Entamoaeba hystolitica and possible pathogenic role in amebiasis (2003), Parasitol. Res., 89, 302-307.
[Nok 2003b] Nok, A.J.; Nzelibe, H.C.; Yako, S.K. Trypanosoma evansi sialidase: surface localization, properties and hydrolysis of ghost red blood cells and brain cells-implications in trypanosomiasis (2003), Z. Naturforsch. C, 58, 594-601.
[Hinou 2005] Hinou, H.; Kurogochi, M.; Shimizu, H.; Nishimura, S. Characterization of Vibrio cholerae neuraminidase by a novel mechanism-based fluorescent labeling reagent (2005), Biochemistry, 44, 11669-11675.
[Tringali 2004] Tringali, C.; Papini, N.; Fusi, P.; Croci, G.; Borsani, G.; Preti, A.; Tortora, P.; Tettamanti, G.; Venerando, B.; Monti, E. Properties of recombinant human cytosolic sialidase HsNEU2: The enzyme hydrolyzes monomerically dispersed GM1 ganglioside molecules (2004), J. Biol. Chem., 279, 3169-3179.
[Ha 2005] Ha, K.; Cho, S.; Kang, S.; Kim, Y.; Kim, J.; Kim, C. Cloning of human liver cytosolic sialidase from genomic DNA using splicing by overlap extension and its characterization (2005), J. Microbiol. Biotechnol., 15, 722-727.
[Abed 2008] Abed, Y.; Nehme, B.; Baz, M.; Boivin, G. Activity of the neuraminidase inhibitor A-315675 against oseltamivir-resistant influenza neuraminidases of N1 and N2 subtypes (2008), Antiviral Res., 77, 163-166.
[Tecle 2007] Tecle, T.; White, M.R.; Crouch, E.C.; Hartshorn, K.L. Inhibition of influenza viral neuraminidase activity by collectins (2007), Arch. Virol., 152, 1731-1742.
[Neres 2007] Neres, J.; Bonnet, P.; Edwards, P.N.; Kotian, P.L.; Buschiazzo, A.; Alzari, P.M.; Bryce, R.A.; Douglas, K.T. Benzoic acid and pyridine derivatives as inhibitors of Trypanosoma cruzi trans-sialidase (2007), Bioorg. Med. Chem., 15, 2106-2119.
[Agusti 2007] Agusti, R.; Giorgi, M.E.; Mendoza, V.M.; Gallo-Rodriguez, C.; de Lederkremer, R.M. Comparative rates of sialylation by recombinant trans-sialidase and inhibitor properties of synthetic oligosaccharides from Trypanosoma cruzi mucins-containing galactofuranose and galactopyranose (2007), Bioorg. Med. Chem., 15, 2611-2616.
[Magesh 2008] Magesh, S.; Moriya, S.; Suzuki, T.; Miyagi, T.; Ishida, H.; Kiso, M. Design, synthesis, and biological evaluation of human sialidase inhibitors. Part 1: selective inhibitors of lysosomal sialidase (NEU1) (2008), Bioorg. Med. Chem. Lett., 18, 532-537.
[Useh 2006] Useh, N.M.; Ajanusi, J.O.; Esievo, K.A.; Nok, A.J. Characterization of a sialidase (neuraminidase) isolated from Clostridium chauvoei (Jakari strain) (2006), Cell Biochem. Funct., 24, 347-352.
[Takada 2006] Takada, K.; Hamada, T.; Hirota, H.; Nakao, Y.; Matsunaga, S.; van Soest, R.W.; Fusetani, N. Asteropine A, a sialidase-inhibiting conotoxin-like peptide from the marine sponge Asteropus simplex (2006), Chem. Biol., 13, 569-574.
[Zhang 2008] Zhang, J.; Wang, Q.; Fang, H.; Xu, W.; Liu, A.; Du, G. Design, synthesis, inhibitory activity, and SAR studies of hydrophobic p-aminosalicylic acid derivatives as neuraminidase inhibitors (2008), Bioorg. Med. Chem., 16, 3839-3847.
[Liu 2008] Liu, A.L.; Wang, H.D.; Lee, S.M.; Wang, Y.T.; Du, G.H. Structure-activity relationship of flavonoids as influenza virus neuraminidase inhibitors and their in vitro anti-viral activities (2008), Bioorg. Med. Chem., 16, 7141-7147.
[Ryu 2009] Ryu, Y.B.; Curtis-Long, M.J.; Lee, J.W.; Kim, J.H.; Kim, J.Y.; Kang, K.Y.; Lee, W.S.; Park, K.H. Characteristic of neuraminidase inhibitory xanthones from Cudrania tricuspidata (2009), Bioorg. Med. Chem., 17, 2744-2750.
[Cheng 2008] Cheng, L.S.; Amaro, R.E.; Xu, D.; Li, W.W.; Arzberger, P.W.; McCammon, J.A. Ensemble-based virtual screening reveals potential novel antiviral compounds for avian influenza neuraminidase (2008), J. Med. Chem., 51, 3878-3894.
[Alymova 2008] Alymova, I.V.; Taylor, G.; Mishin, V.P.; Watanabe, M.; Murti, K.G.; Boyd, K.; Chand, P.; Babu, Y.S.; Portner, A. Loss of the N-linked glycan at residue 173 of human parainfluenza virus type 1 hemagglutinin-neuraminidase exposes a second receptor-binding site (2008), J. Virol., 82, 8400-8410.
[DUrsi 2009] DUrsi, P.; Chiappori, F.; Merelli, I.; Cozzi, P.; Rovida, E.; Milanesi, L. Virtual screening pipeline and ligand modelling for H5N1 neuraminidase (2009), Biochem. Biophys. Res. Commun., 383, 445-449.
[Ryu 2010] Ryu, Y.B.; Kim, J.H.; Park, S.J.; Chang, J.S.; Rho, M.C.; Bae, K.H.; Park, K.H.; Lee, W.S. Inhibition of neuraminidase activity by polyphenol compounds isolated from the roots of Glycyrrhiza uralensis (2010), Bioorg. Med. Chem. Lett., 20, 971-974.
[Magesh 2009] Magesh, S.; Savita, V.; Moriya, S.; Suzuki, T.; Miyagi, T.; Ishida, H.; Kiso, M. Human sialidase inhibitors: design, synthesis, and biological evaluation of 4-acetamido-5-acylamido-2-fluoro benzoic acids (2009), Bioorg. Med. Chem., 17, 4595-4603.
[Arioka 2010] Arioka, S.; Sakagami, M.; Uematsu, R.; Yamaguchi, H.; Togame, H.; Takemoto, H.; Hinou, H.; Nishimura, S. Potent inhibitor scaffold against Trypanosoma cruzi trans-sialidase (2010), Bioorg. Med. Chem., 18, 1633-1640.
[Carvalho 2010] Carvalho, I.; Andrade, P.; Campo, V.L.; Guedes, P.M.; Sesti-Costa, R.; Silva, J.S.; Schenkman, S.; Dedola, S.; Hill, L.; Rejzek, M.; Nepogodiev, S.A.; Field, R.A. Click chemistry synthesis of a library of 1,2,3-triazole-substituted galactose derivatives and their evaluation against Trypanosoma cruzi and its cell surface trans-sialidase (2010), Bioorg. Med. Chem., 18, 2412-2427.
[Nguyen 2010] Nguyen, P.H.; Nguyen, T.N.; Kang, K.W.; Ndinteh, D.T.; Mbafor, J.T.; Kim, Y.R.; Oh, W.K. Prenylated pterocarpans as bacterial neuraminidase inhibitors (2010), Bioorg. Med. Chem., 18, 3335-3344.
[Mercader 2010] Mercader, A.G.; Pomilio, A.B. QSAR study of flavonoids and biflavonoids as influenza H1N1 virus neuraminidase inhibitors (2010), Eur. J. Med. Chem., 45, 1724-1730.
[Parker 2009] Parker, D.; Soong, G.; Planet, P.; Brower, J.; Ratner, A.J.; Prince, A. The NanA neuraminidase of Streptococcus pneumoniae is involved in biofilm formation (2009), Infect. Immun., 77, 3722-3730.
[Baz 2010] Baz, M.; Abed, Y.; Simon, P.; Hamelin, M.E.; Boivin, G. Effect of the neuraminidase mutation H274Y conferring resistance to oseltamivir on the replicative capacity and virulence of old and recent human influenza A(H1N1) viruses (2010), J. Infect. Dis., 201, 740-745.
[Gong 2009] Gong, K.; Li, L.; Wang, J.F.; Cheng, F.; Wei, D.Q.; Chou, K.C. Binding mechanism of H5N1 influenza virus neuraminidase with ligands and its implication for drug design (2009), Med. Chem., 5, 242-249.
[Liu 2011] Liu, Y.; Jing, F.; Xu, Y.; Xie, Y.; Shi, F.; Fang, H.; Li, M.; Xu, W. Design, synthesis and biological activity of thiazolidine-4-carboxylic acid derivatives as novel influenza neuraminidase inhibitors (2011), Bioorg. Med. Chem., 19, 2342-2348.
[Li 2011a] Li, Y.; Cao, H.; Yu, H.; Chen, Y.; Lau, K.; Qu, J.; Thon, V.; Sugiarto, G.; Chen, X. Identifying selective inhibitors against the human cytosolic sialidase NEU2 by substrate specificity studies (2011), Mol. Biosyst., 7, 1060-1072.
[Li 2014] Li, J.; McClane, B.A. The sialidases of Clostridium perfringens type D strain CN3718 differ in their properties and sensitivities to inhibitors (2014), Appl. Environ. Microbiol., 80, 1701-1709.
[Park 2013] Park, K.H.; Kim, M.G.; Ahn, H.J.; Lee, D.H.; Kim, J.H.; Kim, Y.W.; Woo, E.J. Structural and biochemical characterization of the broad substrate specificity of Bacteroides thetaiotaomicron commensal sialidase (2013), Biochim. Biophys. Acta, 1834, 1510-1519.
[Kim 2014] Kim, J.H.; Ryu, Y.B.; Lee, W.S.; Kim, Y.H. Neuraminidase inhibitory activities of quaternary isoquinoline alkaloids from Corydalis turtschaninovii rhizome (2014), Bioorg. Med. Chem., 22, 6047-6052.
[Fujisaki 2013] Fujisaki, S.; Imai, M.; Takashita, E.; Taniwaki, T.; Xu, H.; Kishida, N.; Yokoyama, M.; Sato, H.; Tashiro, M.; Odagiri, T. Mutations at the monomer-monomer interface away from the active site of influenza B virus neuraminidase reduces susceptibility to neuraminidase inhibitor drugs (2013), J. Infect. Chemother., 19, 891-895.
[Khedri 2012] Khedri, Z.; Li, Y.; Cao, H.; Qu, J.; Yu, H.; Muthana, M.M.; Chen, X. Synthesis of selective inhibitors against V. cholerae sialidase and human cytosolic sialidase NEU2 (2012), Org. Biomol. Chem., 10, 6112-6120.
[Tu 2018] Tu, V.; Abed, Y.; Fage, C.; Baz, M.; Boivin, G. Impact of R152K and R368K neuraminidase catalytic substitutions on in vitro properties and virulence of recombinant A(H1N1)pdm09 viruses (2018), Antiviral Res., 154, 110-115 .
[Guo 2018] Guo, L.; Chen, X.; Xu, L.; Xiao, M.; Lu, L. Enzymatic synthesis of 6-sialyllactose, a dominant sialylated human milk oligosaccharide, by a novel exo-alpha-sialidase from Bacteroides fragilis NCTC9343 (2018), Appl. Environ. Microbiol., 84, e00071-18 .
[Ashida 2018] Ashida, H.; Tanigawa, K.; Kiyohara, M.; Katoh, T.; Katayama, T.; Yamamoto, K. Bifunctional properties and characterization of a novel sialidase with esterase activity from Bifidobacterium bifidum (2018), Biosci. Biotechnol. Biochem., 82, 2030-2039 .
[Huang 2015] Huang, K.; Wang, M.M.; Kulinich, A.; Yao, H.L.; Ma, H.Y.; Martinez, J.E.; Duan, X.C.; Chen, H.; Cai, Z.P.; Flitsch, S.L.; Liu, L.; Voglmeir, J. Biochemical characterisation of the neuraminidase pool of the human gut symbiont Akkermansia muciniphila (2015), Carbohydr. Res., 415, 60-65 .
[Lloren 2019] Lloren, K.K.S.; Kwon, J.J.; Choi, W.S.; Jeong, J.H.; Ahn, S.J.; Choi, Y.K.; Baek, Y.H.; Song, M.S. In vitro and in vivo characterization of novel neuraminidase substitutions in influenza A(H1N1)pdm09 virus identified using laninamivir-mediated in vitro selection (2019), J. Virol., 93, e01825-18.